Possible Homo sapiens genes, matched automatically to the figure's text: IFNG, CCR2, PSMB10, S100A9, TNF, PIM1, PSMB9, SERPING1, CD40, LCP2, CCL2, RELA, IL6, IRF8, SERPINA1, SOCS3, FGL2, IRF7, MX2, IL2RG, IL15, IL15RA, IFIT1, OAS2, CASP4, IL32, CREM, IFIT3, PLEK, CIITA, TRAFD1, CTSZ, IFI35, IFIT2, FN1, GBP1, DECR1, FCGR1A, SMPD1, CD72, FAS, IRF1, CXCR3, SOCS1, ICAM1, FBP1, BTN3A2, LITAF, CXCL10, PSME2, IL10RA

Caption: Construction of the regulatory networks associated with the selected genes using IPA® database. Left panel: The selected groups of genes with different dose-response and dynamics are put into IPA® database to identify signaling and regulatory relationships with the readout molecules (see Methods for details). Right panel: Priming motifs with different priming mechanisms are identified from the network under the guideline shown in Figure 3.
Paper: A strategy to study pathway cross-talks of cells under repetitive exposure to stimuli. Yan Fu, et al. BMC Syst Biol. 2012;6(Suppl 3):S6-S6. PMC3524319, F6
Pathway figure: Construction of the regulatory networks associated with the selected genes using IPA® database
